EC 3.4.19.12: ubiquitinyl hydrolase 1 (BRENDA) (part 2 of 12)
Reaction: Thiol-dependent hydrolysis of ester, thioester, amide, peptide and isopeptide bonds formed by the C-terminal Gly of ubiquitin (a 76-residue protein attached to proteins as an intracellular targeting signal)
Natural substrates and products in Homo sapiens: interaction of the ubiquitin carboxyl terminal esterase L1 with alpha2-adrenergic receptors inhibits agonist-mediated p44/42 MAP kinase activation. Uch-L1 binds specifically to the third intracellular loop of alpha2A adrenergic receptor, but also to the respective loops of adrenergic receptors alpha2B, alpha2C, and beta2, overview [Weber 2009]; UCH-L1 is a deubiquitinating enzyme. UCH-L1 increases the synthesis of cystic fibrosis transmembrane conductance regulator, CFTR, but has little effect on the rate of post-translational degradation [Henderson 2010]; UCH L1 forms endogenous complexes with beta-catenin and stabilizes it. The expression and deubiquitinating activity of UCHL1 are required for its own basic promoter activity, therefore UCH L1 up-regulates its expression by activation of the oncogenic beta-catenin/TCF signaling in transformed cells [Bheda 2009a]; the proteasomal pathway is partially inhibited by UCH-L1M [Liu 2009b]; polyubiquitin processing, overview. UCHL1/PGP 9.5 also shows ligase activity when in a dimeric form, overview [Day 2010]; polyubiquitin + H2O -> ubiquitin (substrate of UCHL3, no activity with UCHL1/PGP 9.5) [Day 2010]; ubiquitin-CEP52 + H2O -> ubiquitin + CEP52 (substrate of UCHL1/PGP 9.5, no activity with UCHL3) [Day 2010]; ubiquitin-CEP80 + H2O -> ubiquitin + CEP80 (substrate of UCHL3 and UCHL1/PGP 9.5) [Day 2010]; ubiquitinyl-Smad2 + H2O -> ubiquitin + Smad2 (the enzyme de-ubiquitinates both Smad2 and Smad3 and up-regulates their stability) [Nan 2016]; ubiquitinyl-Smad3 + H2O -> ubiquitin + Smad3 (the enzyme de-ubiquitinates both Smad2 and Smad3 and up-regulates their stability) [Nan 2016]
Substrates and products in Homo sapiens: ubiquitinyl-peptide + H2O -> ubiquitin + peptide (catalyses the hydrolysis of an ester or amide bond involving the C-terminal Gly76 of ubiquitin) [Wilkinson 1998]; ubiquitinyl-peptide + H2O -> ubiquitin + peptide (UCH-L3 cleaves peptide extensions of up to 20 residues with high efficiency and low sequence preference) [Johnston 1997]; ubiquitin C-terminal amide + H2O -> ubiquitin + NH3 [Moskovitz 1994]; ubiquitin-carboxyl extension protein + H2O -> ubiquitin + ubiquitin-carboxyl extension protein (carboxyl extension protein of 52 amino acids) [Moskovitz 1994]; N6-Lys-ubiquitin + H2O -> ubiquitin + Lys (ubiquitin amide of the epsilon amino group of lysine) [Pickart 1985, Larsen 1998]; spermidine-ubiquitin + H2O -> ubiquitin + spermidine [Pickart 1985]; ubiquitin glycine methyl ester + H2O -> ubiquitin + methanol [Pickart 1985]; ubiquitin thiol ester of dithiothreitol + H2O -> ubiquitin + dithiothreitol [Pickart 1985]; ubiquitin ethyl ester + H2O -> ubiquitin + ethanol [Larsen 1996, Larsen 1998]; N2-L-Asp-ubiquitin + H2O -> ubiquitin + L-Asp [Larsen 1998]; N2-Lys-ubiquitin + H2O -> ubiquitin + Lys (ubiquitin amide of the alpha amino group of lysine) [Larsen 1998]; N6-(N2-acetyl)Lys-ubiquitin + H2O -> ubiquitin + N2-acetyl-Lys (ubiquitin amide of the alpha amino group of lysine) [Larsen 1998]; Nalpha-(diubiquitin)-[L-Lys] + H2O -> ? (K48 linked diubiquitin) [Larsen 1998]; Nalpha-ubiquitin-[MQIFVRPR] + H2O -> ubiquitin + MQIFVRPR [Larsen 1998]; Nepsilon-(diubiquitin)-[Nalpha-actyl-L-Lys] + H2O -> ? (K48 linked diubiquitin) [Larsen 1998]; branched di-ubiquitin + H2O -> ubiquitin (recombinant substrate from expression in Escherichia coli) [Falquet 1995]; branched dimeric ubiquitin + H2O -> ubiquitin [Falquet 1995]; head-to-tail dimeric ubiquitin + H2O -> ubiquitin [Falquet 1995]; head-to-tail polyubiquitin + H2O -> ubiquitin (recombinant substrate from expression in Escherichia coli) [Falquet 1995]; branched polyubiquitin + H2O -> ubiquitin (isopeptide-linked ubiquitin chains) [Naviglio 1998]; polyubiquitin + H2O -> ubiquitin (linear chains) [Naviglio 1998]; no activity with Sentrin-1-conjugates [Gong 2000]; NEDD8-protein + H2O -> NEDD8 + protein (enzyme shows dual specificity for ubiquitin-conjugates and NEDD8-conjugates) [Gong 2000]; ubiquitin-protein + H2O -> ubiquitin + protein (enzyme shows dual specificity for ubiquitin-conjugates and NEDD8-conjugates) [Gong 2000]; polyubiquitin + H2O -> ubiquitin (dissambly of polyubiquitin) [Mullally 2001]
Substrates and products in Homo sapiens: branched di-ubiquitin + H2O -> ubiquitin (recombinant substrate expressed in Escherichia coli) [Gabriel 2002]; di-ubiquitin + H2O -> ubiquitin (recombinant linear substrate, expressed in Escherichia coli) [Gabriel 2002]; ubiquitin-7-amido-4-methylcoumarin + H2O -> ubiquitin + 7-amino-4-methylcoumarin (recombinant wild-type isozyme L1 and mutants I93M and S18Y) [Nishikawa 2003]; ubiquitin-7-amido-4-methylcoumarin + H2O -> ubiquitin + 7-amino-4-methylcoumarin (fluorogenic synthetic substrate) [Nishikawa 2003]; ubiquitin-7-amido-4-methylcoumarin + H2O => ubiquitin + 7-amino-4-methylcoumarin [Case 2006]; ubiquitin-alcohol + H2O => ubiquitin + alcohol [Case 2006]; ubiquitinyl-7-amido-4-methylcoumarin + H2O -> ubiquitin + 7-amino-4-methylcoumarin (mechanistic studies) [Case 2006]; ubiquitin-7-amido-4-methylcoumarin + H2O -> ubiquitin + 7-amino-4-methylcoumarin (UCH-L1 and UCH-L3) [Liu 2003]; K48-linked tetraubiquitin + H2O -> K48-linked diubiquitin + diubiquitin [McCullough 2004]; K63-linked polyubiquitin + H2O -> K63-linked polyubiquitin + ubiquitin [McCullough 2004]; AMSH interacts with the signal transducing adaptor molecule, STAM, via the SH3-domains [McCullough 2004]; the enzyme shows de-ubiquinating activity [Sakurai 2006]; ubiquitin-7-amido-4-methylcoumarin + H2O -> ubiquitin + 7-amino-4-methylcoumarin (ubiquitin makes modest contact with UCH-L1. The interaction is mainly electrostatic, contributed by conserved acidic residues E7, E11, D30, E35, and E37) [Das 2006]; ubiquitin-rhodamine110-glycine + H2O -> rhodamine110 [Hassiepen 2007]; inhibitor of kappa B-alpha + H2O -> ? (UCHL1 deubiquitinates, thereby resulting in nuclear factor-kappa B inactivation) [Takami 2007]; Nedd-8 + H2O -> ? [Schweitzer 2006]; ubiquitin + H2O -> ? [Schweitzer 2006, Meray 2007, Raichur 2006]; activity-based haemagglutinin-tagged ubiquitin + H2O -> ? [Wicks 2006]; Smad2 + H2O -> ? (weaker association) [Wicks 2006]; Smad3 + H2O -> ? (weaker association) [Wicks 2006]; Smad7 + H2O -> ? (association with Smad7, which can act as an adaptor able to recruit UCH37 to the type I TGF-beta receptor and reverses Smurf-mediated ubiquitination) [Wicks 2006]; type I TGF-beta receptor + H2O -> ? (UCH37 dramatically up-regulates TGF-beta-dependent gene expression by deubiquitinating and stabilizing the type I TGF-beta receptor) [Wicks 2006]; ubiquitin-7-amido-4-methylcoumarin + H2O -> ubiquitin + 7-amino-4-methylcoumarin [Hirayama 2007, Bifsha 2007, Yao 2006]
Substrates and products in Homo sapiens: monoubiquitin + H2O -> ? (the octapeptide amide DELRFNAI-NH2 from UCH-L3 binds to monoubiquitin) [Roth 2007]; UCH-L1 may directly destroy or neutralize oligomeric beta-amyloid peptide and may promote degradation of beta- and gamma secretase, or amyloid precursor protein [Gong 2007]; ubiquitin + H2O -> monoubiquitin (UCH-L1 removes and recycles ubiquitin molecules from degraded proteins) [Gong 2007]; alpha-tubulin + H2O -> ? [Kabuta 2008]; beta-tubulin + H2O -> ? [Kabuta 2008]; monoubiquitin + H2O -> ? [Kabuta 2008]; wild-type UCH-L1 interacts with multiple proteins over 30 kDa. It shows no interaction with beta-actin [Kabuta 2008]; hemagglutinin-tagged ubiquitin-vinyl methyl ester + H2O -> ? [Rolen 2006]; neither Uch37 alone nor the Uch37-Adrm1 or Uch37-Adrm1-S1 complexes can hydrolyse di-ubiquitin efficiently, rather incorporation into the 19S complex is required to enable processing of polyubiquitin chains [Yao 2006]; Ac-ALRGG-7-amido-4-trifluoromethylcoumarin -> ? [Drag 2008]; Ac-LRGG-7-amido-4-trifluoromethylcoumarin -> ? [Drag 2008]; Ac-RLRGG-7-amido-4-trifluoromethylcoumarin -> ? [Drag 2008]; Iso-T shows high preference for the natural Leu-Arg-Gly motif in the P4P2 positions. Only reactivity with norleucine at P4 and lysine at P3 mar the exquisite specificity [Drag 2008]; OTU-1 shows similarly to UCH-L3 high specificity in the P2 and P3 positions and less specificity in the P4 position. The P4 position prefers norleucine over leucine, but other bulky amino acids are also accepted, such as tyrosine, tryptophan, phenylalanine or lysine [Drag 2008]; UCH-L3 shows a preference for leucine at P4, but also a broad tolerance of several other hydrophobic residues at this position. It also shows a surprising selectivity for alanine and valine at P2, in addition to the canonical glycine and high preference at the P3 position and relatively low specificity in the P4 position [Drag 2008]; Cezanne-specific siRNA suppresses Cezanne mRNA and protein by at least 70% in culture cells. It leads to elevated NF-kappaB luciferase reporter gene activity and enhanced expression of IL-8 transcripts in TNFalpha-treated cells. Endogenous Cezanne can attenuate NF-kappaB activation and the induction of pro-inflammatory transcripts in response to TNF receptor signaling. Deubiquitinating activity of Cezanne is essential for NF-kappB suppression. Cezanne can be recruited to activated TNF receptors where it suppresses the build-up of polyubiquitinated RIP1 signal adapter proteins [Enesa 2008]
Substrates and products in Homo sapiens: polyubiquitin + H2O -> ubiquitin (Cezanne deubiquitinates Lys48- or Lys63-polyubiquitinated cellular proteins) [Enesa 2008]; HCF-1 + H2O -> ? (HCF-1 is the principal Bap1-interacting protein. It is K48- and K63-ubiquitinated. Endogenous HCF-1C is ubiquitinated at lysine-1807 and/or lysine-1808) [Misaghi 2009]; UCH-L3 does not show hydrolase activity toward the K48-linked, K63-linked or linear ubiquitin dimer [Setsuie 2009]; ubiquitin-AMC + H2O -> ? [Setsuie 2009]; ubiquitin-4-methylcoumarine 7-amide + H2O -> ubiquitin + 7-amino-4-methylcoumarine [Mitsui 2010]; Phe214 is essential for distal-site substrate binding, and the loss of catalytic activity of the mutant may reflect its reduced affinity toward the substrate. The crystal structure of apo UCHL1 shows that the active-site residues are not aligned in a canonical form, with the nucleophilic cysteine being 7.7 A from the general base histidine, an arrangement consistent with an inactive form of the enzyme [Boudreaux 2010]; ubiquitin-4-methylcoumarin 7-amide + H2O -> ubiquitin + 7-amino-4-methylcoumarin [Boudreaux 2010]; the apparent catalytic triad of amino acids in UCHL1 is Cys90, His161 and Asp176 in the active site. The region forming a disordered crossover loop limiting access of substrates to the active site is located at positions 140-160, overview [Day 2010]; UCH-L3 hydrolysis rates for the different engineered substrates are very closely correlated to the thermal stabilities of each attached test protein substrate. The thermal stabilities of the engineered substrates are not altered by fusion to ubiquitin. No substrate: alpha-linked, linear di-ubiquitin [Navarro 2014]; ubiquitin-B domain of staphylococcal protein-A + H2O -> ubiquitin + B domain of staphylococcal protein-A (and variants thereof, substrate is expressed as alpha-linked C-terminal fusion to ubiquitin) [Navarro 2014]; ubiquitin-beta1 domain of streptococcal protein G + H2O -> ubiquitin + beta1 domain of streptococcal protein G (and variants thereof, substrate is expressed as alpha-linked C-terminal fusion to ubiquitin) [Navarro 2014]; ubiquitin 7-amido-4-methylcoumarin + H2O -> ? [Boudreaux 2012]
Metals and ions in Homo sapiens: Cu2+ (0.2 mol per mol of protein, native isozyme ISOT-S) [Gabriel 2002]; Ni2+ (0.5 mol per mol of protein, native isozyme ISOT-S) [Gabriel 2002]; Zn2+ (the Zn2+ bound to binding site 1 can be removed slowly by dialysis against 1,10-phenanthroline at pH 5.5, or rapidly by treatment at pH 3.0 in presence of 6 M urea followed by gel filtration at neutral pH) [Gabriel 2002]; Zn2+ (removal and reconstitution methods, overview) [Gabriel 2002]; Zn2+ (0.9 mol per mol of protein, native isozyme ISOT-S) [Gabriel 2002]; Zn2+ (both isozymes contain each two Zn2+-binding sites: one essential for proteolytic activity with high affinity as part of a cryptic nitrilo-triacetate-resistant pocket, a second which is enclosed with an excess of Zn2+) [Gabriel 2002]; Zn2+ (isozyme ISOT-S: Ni2+ can substitute by 90% for Zn2+, Cu2+ by 10%) [Gabriel 2002]; Zn2+ (absolutely required, apoenzyme is inactive) [Gabriel 2002]; Zn2+ (AMSH contains the JAMM motif, i.e. JAB1/MPN/Mov34 metalloenzyme motif, in the active site) [McCullough 2004]
Activators (+) in Homo sapiens: 2-mercaptoethanol (active-site thiol is very sensitive to oxidation and requires reductants) [Wilkinson 1998]; DTT (active-site thiol is very sensitive to oxidation and requires reductants) [Wilkinson 1998]; enzyme activation modeling [Das 2006]; enzymatic activation mediated by substrate binding [Das 2006]; treatment of aortic endothelial cells and aortic smooth muscle cells with human recombinant epidermal growth factor, fibroblast growth factor-2, vascular endothelial growth factor, lipopolysaccharide, angiotensin II or hydrogen peroxide for 24 hours does not significantly alter UCHL1 mRNA levels [Takami 2007]; tumor necrosis factor-alpha (treatment of cultured vascular smooth muscle cells for 24 and 48 hours does not significantly alter UCHL1 mRNA levels, whereas long term treatment (96 hours) significantly increases UCHL1 mRNA levels. Treatment of aortic endothelial cells and aortic smooth muscle cells with tumor necrosis factor-alpha for 24 hours does not significantly alter UCHL1 mRNA levels) [Takami 2007]; 4-hydroxy-2-alkenal (modification of UCH-L1 promotes direct interactions between UCH-L1 and tubulin) [Kabuta 2008]; 4-hydroxy-2-nonenal (modification of UCH-L1 promotes direct interactions between UCH-L1 and tubulin) [Kabuta 2008]; 6-hydroxydopamine induces oxidative stress in human neuroblastoma SH-SY5Y cells. UCH-L1 is an oxidative-stress-reporting biomarker [Toda 2007]; Adrm1 (recruits Uch37 to the proteasome. Binds the carboxy-terminal tail of Uch37. Following binding, Adrm1 relieves Uch37 autoinhibition, accelerating the hydrolysis of ubiquitin-7-amido-4-methylcoumarin) [Yao 2006]; H2O2 [Ha 2006]; Sodium citrate (activation of the enzymes with increasing salt concentration, reaching a maximum above 0.8 M. Most effective activation in the case of UCH-L3, where 1.1 M sodium citrate enhances catalysis on the synthetic substrate Ac-LRGG-7-amido-4-trifluoromethylcoumarin about 24fold, compared with low-salt conditions. The tetrapeptide substrate Ac-LRGG-7-amido-4-trifluoromethylcoumarin and the pentapeptide substrate containing alanine at position P5, namely Ac-ALRGG-7-amido-4-trifluoromethylcoumarin, both demonstrate a salt effect, but the pentapeptide substrate containing arginine in position P5, Ac-RLRGG-7-amido-4-trifluoromethylcoumarin, does not demonstrate one) [Drag 2008]; Sodium citrate (activation of the enzymes with increasing salt concentration, reaching a maximum above 0.8 M. The tetrapeptide substrate Ac-LRGG-7-amido-4-trifluoromethylcoumarin and the pentapeptide substrate containing alanine at position P5, namely Ac-ALRGG-7-amido-4-trifluoromethylcoumarin, both demonstrate a salt effect, but the pentapeptide substrate containing arginine in position P5, Ac-RLRGG-7-amido-4-trifluoromethylcoumarin, does not demonstrate one) [Drag 2008]
Activators (+) in Homo sapiens: Sodium citrate (activation of the enzymes with increasing salt concentration, reaching a maximum above 0.8 M. Weakest activation in the case of IsoT, where there is almost no increase in catalysis compared with low salt conditions. The tetrapeptide substrate Ac-LRGG-7-amido-4-trifluoromethylcoumarin and the pentapeptide substrate containing alanine at position P5, namely Ac-ALRGG-7-amido-4-trifluoromethylcoumarin, both demonstrate a salt effect, but the pentapeptide substrate containing arginine in position P5, Ac-RLRGG-7-amido-4-trifluoromethylcoumarin, does not demonstrate one) [Drag 2008]; ubiquitin (20fold enhancement of the cleavage of Ac-LRGG-7-amido-4-trifluoromethylcoumarin by IsoT in the presence of equimolar ubiquitin) [Drag 2008]; ubiquitin (iIn the case of OTU-1 full-length ubiquitin does not result in any substantial decrease or increase of the processing of the fluorigenic substrate) [Drag 2008]; TNFalpha (inducer) [Enesa 2008]; UCH-L1 expression correlates with podocyte ubiquitin content and internalization of the podocyte-specific proteins nephrin and alpha-actinin-4 [Meyer-Schwesinger 2009]; ethyl 1-[N-(4-methylphenyl)-N-(methylsulfonyl)alanyl]-4-piperidinecarboxylate [Mitsui 2010]
Inhibitors (-) in Homo sapiens: iodoacetamide [Moskovitz 1994]; ubiquitin-aldehyde [Moskovitz 1994, Larsen 1998]; peptides (containing either of the cleavage site sequence found in ubiquitin polymers, but not unrelated peptides) [Falquet 1995]; N-ethylmaleimide (UBPY) [Naviglio 1998]; J series prostaglandins (inhibition of the enzyme is involved in disruption of the proteasome pathway and leads to apoptosis) [Mullally 2001]; dipicolinic acid [Gabriel 2002]; DTT (erythrocyte isozyme ISOT-S and ISOT-L, inhibition by chelating of Zn2+) [Gabriel 2002]; EDTA [Gabriel 2002]; EGTA [Gabriel 2002]; nitrilo-triacetate [Gabriel 2002]; aldehyde product of fatty acid peroxidation (i.e. HNE; modifies isozyme L1 at physiological concentrations of 0.01-0.1 mM and reduces enzyme activity, excess N-acetyl-L-cysteine protects) [Nishikawa 2003]; ubiquitin [Case 2006]; Ubiquitin aldehyde (inhibition mechanism) [Case 2006]; (3E)-1-(3,4-dichlorobenzyl)-4-methoxy-5-phenyl-1H-indole-2,3-dione 3-(O-acetyloxime) (IC50: 0.0061 mM) [Liu 2003]; (3E)-1-(3,4-dichlorobenzyl)-5-iodo-1H-indole-2,3-dione 3-(O-acetyloxime) (IC50: 0.00094 mM; IC50: 0.016 mM) [Liu 2003]; (3E)-1-(3,4-dichlorobenzyl)-5-methoxy-1H-indole-2,3-dione 3-(O-acetyloxime) (IC50: 0.0029 mM) [Liu 2003]; (3E)-1-{2-bromo-2-[3-(trifluoromethyl)phenyl]ethyl}-5-chloro-1H-indole-2,3-dione 3-(O-acetyloxime) (IC50: 0.0095 mM) [Liu 2003]; (3E)-3-[(acetyloxy)imino]-1-(3,4-dichlorobenzyl)-2-oxoindoline-5-carbonitrile (IC50: 0.012 mM) [Liu 2003]; (3E)-3-[(acetyloxy)imino]-1-(3,4-dichlorobenzyl)-2-oxoindoline-5-carboxamide (IC50: 0.0041 mM) [Liu 2003]; (3E)-3-[(acetyloxy)imino]-1-(3,4-dichlorobenzyl)-2-oxoindoline-5-carboxylic acid (IC50: 0.05 mM) [Liu 2003]; (3E)-5-(trifluoromethoxy)-1-[3-(trifluoromethyl)benzyl]-1H-indole-2,3-dione 3-(O-acetyloxime) (IC50: 0.0034 mM) [Liu 2003]; (3E)-5-(trifluoromethoxy)-1-[3-(trifluoromethyl)benzyl]-1H-indole-2,3-dione 3-oxime (IC50: 0.078 mM) [Liu 2003]; (3E)-5-bromo-1-(3,4-dichlorobenzyl)-1H-indole-2,3-dione 3-(O-acetyloxime) (IC50: 0.00081 mM) [Liu 2003]; (3E)-5-chloro-1-(2,3-dichlorobenzyl)-1H-indole-2,3-dione 3-(O-acetyloxime) (IC50: 0.0027 mM) [Liu 2003]; (3E)-5-chloro-1-(2,4-dichlorobenzyl)-1H-indole-2,3-dione 3-(O-acetyloxime) (IC50: 0.0012 mM) [Liu 2003]; (3E)-5-chloro-1-(2,5-dichlorobenzyl)-1H-indole-2,3-dione 3-(O-acetyloxime) (IC50: 0.00088 mM) [Liu 2003]; (3E)-5-chloro-1-(2-chloro-5-fluorobenzyl)-1H-indole-2,3-dione 3-(O-acetyloxime) (IC50: 0.0065 mM) [Liu 2003]; (3E)-5-chloro-1-(2-naphthylmethyl)-1H-indole-2,3-dione 3-(O-acetyloxime) (IC50: 0.014 mM) [Liu 2003]
Inhibitors (-) in Homo sapiens: (3E)-5-chloro-1-(2-phenylethyl)-1H-indole-2,3-dione 3-(O-acetyloxime) (IC50: 0.019 mM) [Liu 2003]; (3E)-5-chloro-1-(3,4-dichlorobenzyl)-1H-indole-2,3-dione 3-(O-acetyloxime) (IC50: 0.0018 mM; IC50: 0.017 mM) [Liu 2003]; (3E)-5-chloro-1-(3,5-dichlorobenzyl)-1H-indole-2,3-dione 3-(O-acetyloxime) (IC50: 0.0013 mM) [Liu 2003]; (3E)-5-chloro-1-(3-chloro-4-methoxybenzyl)-1H-indole-2,3-dione 3-(O-acetyloxime) (IC50: 0.021 mM) [Liu 2003]; (3E)-5-chloro-1-(3-methoxybenzyl)-1H-indole-2,3-dione 3-(O-acetyloxime) (IC50: 0.013 mM) [Liu 2003]; (3E)-5-chloro-1-(4-chlorobenzyl)-1H-indole-2,3-dione 3-(O-acetyloxime) (IC50: 0.012 mM) [Liu 2003]; (3E)-5-chloro-1-(4-methoxybenzyl)-1H-indole-2,3-dione 3-(O-acetyloxime) (IC50: 0.052 mM) [Liu 2003]; (3E)-5-chloro-1-[2-(3,4-dichlorophenoxy)ethyl]-1H-indole-2,3-dione 3-(O-acetyloxime) (IC50: 0.0062 mM) [Liu 2003]; (3E)-5-chloro-1-[2-(3,4-dichlorophenyl)ethyl]-1H-indole-2,3-dione 3-(O-acetyloxime) (IC50: 0.0013 mM) [Liu 2003]; (3E)-5-chloro-1-[2-(trifluoromethyl)benzyl]-1H-indole-2,3-dione 3-(O-acetyloxime) (IC50: 0.018 mM) [Liu 2003]; (3E)-5-chloro-1-[2-(trifluoromethyl)benzyl]-1H-indole-2,3-dione 3-oxime (IC50: 0.321 mM) [Liu 2003]; (3E)-5-chloro-1-[3-(3,4-dichlorophenyl)propyl]-1H-indole-2,3-dione 3-(O-acetyloxime) (IC50: 0.016 mM) [Liu 2003]; (3E)-5-chloro-1-[3-(trifluoromethyl)benzyl]-1H-indole-2,3-dione 3-(O-acetyloxime) (IC50: 0.006 mM; IC50: 0.036 mM) [Liu 2003]; (3E)-5-chloro-1-[3-(trifluoromethyl)benzyl]-1H-indole-2,3-dione 3-oxime (IC50: 0.114 mM) [Liu 2003]; (3E)-5-chloro-1-[4-(trifluoromethyl)benzyl]-1H-indole-2,3-dione 3-(O-acetyloxime) (IC50: 0.012 mM) [Liu 2003]; (3E)-5-chloro-1-[4-(trifluoromethyl)benzyl]-1H-indole-2,3-dione 3-oxime (IC50: 0.013 mM) [Liu 2003]; (3E)-5-chloro-1-{1-[2-(trifluoromethyl)phenyl]ethyl}-1H-indole-2,3-dione 3-(O-acetyloxime) (IC50: 0.0088 mM) [Liu 2003]; (3E)-5-chloro-1-{1-[2-(trifluoromethyl)phenyl]ethyl}-1H-indole-2,3-dione 3-oxime (IC50: 0.045 mM) [Liu 2003]; (3E)-5-chloro-1-{1-[3-(trichloromethyl)phenyl]ethyl}-1H-indole-2,3-dione 3-(O-acetyloxime) (IC50: 0.0034 mM) [Liu 2003]; (3E)-5-chloro-1-{1-[3-(trifluoromethyl)phenyl]ethyl}-1H-indole-2,3-dione 3-oxime (IC50: 0.022 mM) [Liu 2003]; (3E)-5-chloro-1-{2-ethoxy-2-[3-(trifluoromethyl)phenyl]ethyl}-1H-indole-2,3-dione 3-(O-acetyloxime) (IC50: 0.095 mM) [Liu 2003]; (3E)-5-chloro-1-{2-hydroxy-2-[3-(trifluoromethyl)phenyl]ethyl}-1H-indole-2,3-dione 3-(O-acetyloxime) (IC50: 0.019 mM) [Liu 2003]; (3E)-5-chloro-1-{2-[3-(trifluoromethyl)phenyl]ethyl}-1H-indole-2,3-dione 3-(O-acetyloxime) (IC50: 0.0041 mM) [Liu 2003]
Inhibitors (-) in Homo sapiens: (3E)-5-chloro-1-{2-[3-(trifluoromethyl)phenyl]ethyl}-1H-indole-2,3-dione 3-oxime (IC50: 0.08 mM) [Liu 2003]; (3E)-5-chloro-7-methyl-1-[3-(trifluoromethyl)benzyl]-1H-indole-2,3-dione 3-(O-acetyloxime) (IC50: 0.012 mM) [Liu 2003]; (3E)-5-fluoro-1-[3-(trifluoromethyl)benzyl]-1H-indole-2,3-dione 3-(O-acetyloxime) (IC50: 0.0061 mM) [Liu 2003]; (3E)-5-fluoro-1-[3-(trifluoromethyl)benzyl]-1H-indole-2,3-dione 3-oxime (IC50: 0.043 mM) [Liu 2003]; (3E)-6-chloro-1-[3-(trifluoromethyl)benzyl]-1H-indole-2,3-dione 3-(O-acetyloxime) (IC50: 0.0058 mM) [Liu 2003]; 5-chloro-1-(3,4-dichlorobenzyl)-1H-indole-2,3-dione 3-(O-acetyloxime) (IC50: 0.0018 mM) [Liu 2003]; 5-chloro-1-(3,4-dichlorobenzyl)-1H-indole-2,3-dione 3-oxime (IC50: 0.012 mM) [Liu 2003]; isatin O-acyl oximes (reversible and competitive inhibition, inhibitory potency and features of the drivatives, specific inhibition of UCH-L1, poor inhibition of UCH-L3, IC50 values, overview) [Liu 2003]; IC50 above 0.1 mM: (3E)-5-chloro-1-(pyridin-3-ylmethyl)-1H-indole-2,3-dione 3-(O-acetyloxime), (3E)-5-chloro-1-(pyridin-4-ylmethyl)-1H-indole-2,3-dione 3-(O-acetyloxime), 4-({(3E)-3-[(acetyloxy)imino]-5-chloro-2-oxo-2,3-dihydro-1H-indol-1-yl}methyl)benzoic acid [Liu 2003]; the enzyme is inhibited by zinc-chelating agents [McCullough 2004]; NEM [McCullough 2004]; ubiquitin vinylmethyl ester (inhibitor forms a covalent adduct with the active site cysteine of the enzyme) [Misaghi 2005]; dimethyl sulfoxide (catalytic activity decreases slightly with increasing dimethyl sulfoxide concentrations. At 2% (v/v) dimethyl sulfoxide, the proteolytic activity of UCH-L3 is reduced by ca. 5% in comparison to dimethyl sulfoxide-free conditions) [Hassiepen 2007]; ubiquitin (free ubiquitin acts as a specific, competitive, noncovalent inhibitor) [Hassiepen 2007]; siRNA (knockdown of UCHL1 by small interfering RNA results in increased nuclear factor-kappa B activity in A7r5 cells) [Takami 2007]; RNAi (knockdown of UCH37, abolishes TGF-beta-dependent transcriptional responses) [Wicks 2006]; 1-benzyl-3-hydroxy-4-(5-methyl-2-furoyl)-5-(3-pyridinyl)-1,5-dihydro-2H-pyrrol-2-one (is a competitive inhibitor of UCH-L3, significantly inhibits hydrolysis activity of UCH-L3 by 83.2%) [Hirayama 2007]; 3-hydroxy-5-(4-methoxyphenyl)-1-(1,3,4-thiadiazol-2-yl)-4-(2-thienylcarbonyl)-1,5-dihydro-2H-pyrrol-2-one (significantly inhibits hydrolysis activity of UCH-L3 by 76.5%) [Hirayama 2007]; 3-[4-methyl-5-(([3-(2-thienyl)-1,2,4-oxadiazol-5-yl]methyl)thio)-4H-1,2,4-triazol-3-yl]-1H-indole (inhibits hydrolysis activity by 16.2%) [Hirayama 2007]

References:
[Wilkinson 1998] Wilkinson, K.D. Ubiquitin C-terminal hydroase (1998), Handbook of proteolytic enzymes (Barrett, A. J. , Rawlings, N. D. , Woessner, J. F. , eds. ) Academic Press, , 660-663.
[Johnston 1997] Johnston, S.C.; Larsen, C.N.; Cook, W.J.; Wilkinson, K.D.; Hill, C.P. Crystal structure of a deubiquitinating enzyme (human UCH-L3) at 1.8 A resolution (1997), EMBO J., 16, 3787-3796.
[Moskovitz 1994] Moskovitz, J. Characterization of the 30-kDa enzyme from red blood cells that cleaves ubiquitin-protein conjugates (1994), Biochem. Biophys. Res. Commun., 205, 354-360.
[Pickart 1985] Pickart, C.M.; Rose, I.A. Ubiquitin carboxyl-terminal hydrolase acts on ubiquitin carboxyl-terminal amides (1985), J. Biol. Chem., 260, 7903-7910.
[Larsen 1996] Larsen, C.N.; Price, J.S.; Wilkinson, K.D. Substrate binding and catalysis by ubiquitin C-terminal hydrolases: identification of two active site residues (1996), Biochemistry, 35, 6735-6744.
[Larsen 1998] Larsen, C.N.; Krantz, B.A.; Wilkinson, K.D. Substrate specificity of deubiquitinating enzymes: ubiquitin C-terminal hydrolases (1998), Biochemistry, 37, 3358-3368.
[Falquet 1995] Falquet, L.; Paquet, N.; Frutiger, S.; Hughes, G.J.; Hoang-Van, K.; Jaton, J.C. A human de-ubiquitinating enzyme with both isopeptidase and peptidase activities in vitro (1995), FEBS Lett., 359, 73-77.
[Naviglio 1998] Naviglio, S.; Mattecucci, C.; Matoskova, B.; Nagase, T.; Nomura, N.; Di Fiore, P.P.; Draetta, G.F. UBPY: a growth-regulated human ubiquitin isopeptidase (1998), EMBO J., 17, 3241-3250.
[Gong 2000] Gong, L.; Kamitani, T.; Millas, S.; Yeh, E.T. Identification of a novel isopeptidase with dual specificity for ubiquitin- and NEDD8-conjugated proteins (2000), J. Biol. Chem., 275, 14212-14216.
[Mullally 2001] Mullally, J.E.; Moos, P.J.; Edes, K.; Fitzpatrick, F.A. Cyclopentenone prostaglandins of the J series inhibit the ubiquitin isopeptidase activity of the proteasome pathway (2001), J. Biol. Chem., 276, 30366-30373.
[Gabriel 2002] Gabriel, J.M.; Lacombe, T.; Carobbio, S.; Paquet, N.; Bisig, R.; Cox, J.A.; Jaton, J.C. Zinc is required for the catalytic activity of the human deubiquitinating isopeptidase T (2002), Biochemistry, 41, 13755-13766.
[Nishikawa 2003] Nishikawa, K.; Li, H.; Kawamura, R.; Osaka, H.; Wang, Y.L.; Hara, Y.; Hirokawa, T.; Manago, Y.; Amano, T.; Noda, M.; Aoki, S.; Wada, K. Alterations of structure and hydrolase activity of parkinsonism-associated human ubiquitin carboxyl-terminal hydrolase L1 variants (2003), Biochem. Biophys. Res. Commun., 304, 176-183.
[Case 2006] Case, A.; Stein, R.L. Mechanistic studies of ubiquitin C-terminal hydrolase L1 (2006), Biochemistry, 45, 2443-2452.
[Liu 2003] Liu, Y.; Lashuel, H.A.; Choi, S.; Xing, X.; Case, A.; Ni, J.; Yeh, L.A.; Cuny, G.D.; Stein, R.L.; Lansbury, P.T., Jr. Discovery of inhibitors that elucidate the role of UCH-L1 activity in the H1299 lung cancer cell line (2003), Chem. Biol., 10, 837-846.
[McCullough 2004] McCullough, J.; Clague, M.J.; Urbe, S. AMSH is an endosome-associated ubiquitin isopeptidase (2004), J. Cell Biol., 166, 487-492.
[Sakurai 2006] Sakurai, M.; Ayukawa, K.; Setsuie, R.; Nishikawa, K.; Hara, Y.; Ohashi, H.; Nishimoto, M.; Abe, T.; Kudo, Y.; Sekiguchi, M.; Sato, Y.; Aoki, S.; Noda, M.; Wada, K. Ubiquitin C-terminal hydrolase L1 regulates the morphology of neural progenitor cells and modulates their differentiation (2006), J. Cell Sci., 119, 162-171.
[Das 2006] Das, C.; Hoang, Q.Q.; Kreinbring, C.A.; Luchansky, S.J.; Meray, R.K.; Ray, S.S.; Lansbury, P.T.; Ringe, D.; Petsko, G.A. Structural basis for conformational plasticity of the Parkinson's disease-associated ubiquitin hydrolase UCH-L1 (2006), Proc. Natl. Acad. Sci. USA, 103, 4675-4680.
[Misaghi 2005] Misaghi, S.; Galardy, P.J.; Meester, W.J.; Ovaa, H.; Ploegh, H.L.; Gaudet, R. Structure of the ubiquitin hydrolase UCH-L3 complexed with a suicide substrate (2005), J. Biol. Chem., 280, 1512-1520.
[Hassiepen 2007] Hassiepen, U.; Eidhoff, U.; Meder, G.; Bulber, J.F.; Hein, A.; Bodendorf, U.; Lorthiois, E.; Martoglio, B. A sensitive fluorescence intensity assay for deubiquitinating proteases using ubiquitin-rhodamine110-glycine as substrate (2007), Anal. Biochem., 371, 201-207.
[Takami 2007] Takami, Y.; Nakagami, H.; Morishita, R.; Katsuya, T.; Cui, T.X.; Ichikawa, T.; Saito, Y.; Hayashi, H.; Kikuchi, Y.; Nishikawa, T.; Baba, Y.; Yasuda, O.; Rakugi, H.; Ogihara, T.; Kaneda, Y. Ubiquitin carboxyl-terminal hydrolase L1, a novel deubiquitinating enzyme in the vasculature, attenuates NF-kappaB activation (2007), Arterioscler. Thromb. Vasc. Biol., 27, 2184-2190.
[Schweitzer 2006] Schweitzer, K.; Decker, E.; Zhu, L.; Miller, R.E.; Mirra, S.S.; Spina, S.; Ghetti, B.; Wang, M.; Murrell, J. Aberrantly regulated proteins in frontotemporal dementia (2006), Biochem. Biophys. Res. Commun., 348, 465-472.
[Wicks 2006] Wicks, S.J.; Grocott, T.; Haros, K.; Maillard, M.; ten Dijke, P.; Chantry, A. Reversible ubiquitination regulates the Smad/TGF-beta signalling pathway (2006), Biochem. Soc. Trans., 34, 761-763.
[Hirayama 2007] Hirayama, K.; Aoki, S.; Nishikawa, K.; Matsumoto, T.; Wada, K. Identification of novel chemical inhibitors for ubiquitin C-terminal hydrolase-L3 by virtual screening (2007), Bioorg. Med. Chem., 15, 6810-6818.
[Bifsha 2007] Bifsha, P.; Landry, K.; Ashmarina, L.; Durand, S.; Seyrantepe, V.; Trudel, S.; Quiniou, C.; Chemtob, S.; Xu, Y.; Gravel, R.A.; Sladek, R.; Pshezhetsky, A.V. Altered gene expression in cells from patients with lysosomal storage disorders suggests impairment of the ubiquitin pathway (2007), Cell Death Differ., 14, 511-523.
[Roth 2007] Roth, G.; Freund, S.; Moehrle, B.; Woellner, K.; Bruenjes, J.; Gauglitz, G.; Wiesmueller, K.H.; Jung, G. Ubiquitin binds to a short peptide segment of hydrolase UCH-L3: a study by FCS, RIfS, ITC and NMR (2007), Chembiochem, 8, 323-331.
[Gong 2007] Gong, B.; Leznik, E. The role of ubiquitin C-terminal hydrolase L1 in neurodegenerative disorders (2007), Drug News Perspect., 20, 365-370.
[Kabuta 2008] Kabuta, T.; Setsuie, R.; Mitsui, T.; Kinugawa, A.; Sakurai, M.; Aoki, S.; Uchida, K.; Wada, K. Aberrant molecular properties shared by familial Parkinsons disease-associated mutant UCH-L1 and carbonyl-modified UCH-L1 (2008), Hum. Mol. Genet., 17, 1482-1496.
[Meray 2007] Meray, R.K.; Lansbury, P.T. Reversible monoubiquitination regulates the Parkinson disease-associated ubiquitin hydrolase UCH-L1 (2007), J. Biol. Chem., 282, 10567-10575.
[Toda 2007] Toda, T.; Nakamura, M.; Morisawa, H.; Hirota, M. Proteomic identification of oxidative-stress-reporting biomarkers differentially secreted from human neuroblastoma SH-SY5Y cells (2007), J. Electrophor., 51, 21-26.
[Rolen 2006] Rolen, U.; Kobzeva, V.; Gasparjan, N.; Ovaa, H.; Winberg, G.; Kisseljov, F.; Masucci, M.G. Activity profiling of deubiquitinating enzymes in cervical carcinoma biopsies and cell lines (2006), Mol. Carcinog., 45, 260-269.
[Yao 2006] Yao, T.; Song, L.; Xu, W.; DeMartino, G.N.; Florens, L.; Swanson, S.K.; Washburn, M.P.; Conaway, R.C.; Conaway, J.W.; Cohen, R.E. Proteasome recruitment and activation of the Uch37 deubiquitinating enzyme by Adrm1 (2006), Nat. Cell Biol., 8, 994-1002.
[Raichur 2006] Raichur, A.; Vali, S.; Gorin, F. Dynamic modeling of alpha-synuclein aggregation for the sporadic and genetic forms of Parkinsons disease (2006), Neuroscience, 142, 859-870.
[Ha 2006] Ha, M.K.; Soo Cho, J.; Baik, O.R.; Lee, K.H.; Koo, H.S.; Chung, K.Y. Caenorhabditis elegans as a screening tool for the endothelial cell-derived putative aging-related proteins detected by proteomic analysis (2006), Proteomics, 6, 3339-3351.
[Drag 2008] Drag, M.; Mikolajczyk, J.; Bekes, M.; Reyes-Turcu, F.E.; Ellman, J.A.; Wilkinson, K.D.; Salvesen, G.S. Positional-scanning fluorigenic substrate libraries reveal unexpected specificity determinants of DUBs (deubiquitinating enzymes) (2008), Biochem. J., 415, 367-375.
[Enesa 2008] Enesa, K.; Zakkar, M.; Chaudhury, H.; Luong, l.e..A.; Rawlinson, L.; Mason, J.C.; Haskard, D.O.; Dean, J.L.; Evans, P.C. NF-kappaB suppression by the deubiquitinating enzyme Cezanne: a novel negative feedback loop in pro-inflammatory signaling (2008), J. Biol. Chem., 283, 7036-7045.
[Meyer-Schwesinger 2009] Meyer-Schwesinger, C.; Meyer, T.N.; Muenster, S.; Klug, P.; Saleem, M.; Helmchen, U.; Stahl, R.A. A new role for the neuronal ubiquitin C-terminal hydrolase-L1 (UCH-L1) in podocyte process formation and podocyte injury in human glomerulopathies (2009), J. Pathol., 217, 452-464.
[Misaghi 2009] Misaghi, S.; Ottosen, S.; Izrael-Tomasevic, A.; Arnott, D.; Lamkanfi, M.; Lee, J.; Liu, J.; ORourke, K.; Dixit, V.M.; Wilson, A.C. Association of C-terminal ubiquitin hydrolase BAP1 with cell cycle regulator HCF-1 (2009), Mol. Cell. Biol., 29, 2181-2192.
[Setsuie 2009] Setsuie, R.; Sakurai, M.; Sakaguchi, Y.; Wada, K. Ubiquitin dimers control the hydrolase activity of UCH-L3 (2009), Neurochem. Int., 54, 314-321.
[Weber 2009] Weber, B.; Schaper, C.; Wang, Y.; Scholz, J.; Bein, B. Interaction of the ubiquitin carboxyl terminal esterase L1 with alpha(2)-adrenergic receptors inhibits agonist-mediated p44/42 MAP kinase activation (2009), Cell. Signal., 21, 1513-1521.
[Henderson 2010] Henderson, M.J.; Vij, N.; Zeitlin, P.L. Ubiquitin C-terminal hydrolase-L1 protects cystic fibrosis transmembrane conductance regulator from early stages of proteasomal degradation (2010), J. Biol. Chem., 285, 11314-11325.
[Mitsui 2010] Mitsui, T.; Hirayama, K.; Aoki, S.; Nishikawa, K.; Uchida, K.; Matsumoto, T.; Kabuta, T.; Wada, K. Identification of a novel chemical potentiator and inhibitors of UCH-L1 by in silico drug screening (2010), Neurochem. Int., 56, 679-686.
[Bheda 2009a] Bheda, A.; Yue, W.; Gullapalli, A.; Whitehurst, C.; Liu, R.; Pagano, J.S.; Shackelford, J. Positive reciprocal regulation of ubiquitin C-terminal hydrolase L1 and beta-catenin/TCF signaling (2009), PLoS ONE, 4, e5955.
[Liu 2009b] Liu, Z.; Meray, R.K.; Grammatopoulos, T.N.; Fredenburg, R.A.; Cookson, M.R.; Liu, Y.; Logan, T.; Lansbury, P.T. Membrane-associated farnesylated UCH-L1 promotes alpha-synuclein neurotoxicity and is a therapeutic target for Parkinsons disease (2009), Proc. Natl. Acad. Sci. USA, 106, 4635-4640.
[Boudreaux 2010] Boudreaux, D.A.; Maiti, T.K.; Davies, C.W.; Das, C. Ubiquitin vinyl methyl ester binding orients the misaligned active site of the ubiquitin hydrolase UCHL1 into productive conformation (2010), Proc. Natl. Acad. Sci. USA, 107, 9117-9122.
[Day 2010] Day, I.N.; Thompson, R.J. UCHL1 (PGP 9.5): neuronal biomarker and ubiquitin system protein (2010), Prog. Neurobiol., 90, 327-362.
[Navarro 2014] Navarro, M.F.; Carmody, L.; Romo-Fewell, O.; Lokensgard, M.E.; Love, J.J. Characterizing substrate selectivity of ubiquitin C-terminal hydrolase-L3 using engineered alpha-linked ubiquitin substrates (2014), Biochemistry, 53, 8031-8042.
[Boudreaux 2012] Boudreaux, D.A.; Chaney, J.; Maiti, T.K.; Das, C. Contribution of active site glutamine to rate enhancement in ubiquitin C-terminal hydrolases (2012), FEBS J., 279, 1106-1118.
[Nan 2016] Nan, L.; Jacko, A.M.; Tan, J.; Wang, D.; Zhao, J.; Kass, D.J.; Ma, H.; Zhao, Y. Ubiquitin carboxyl-terminal hydrolase-L5 promotes TGFbeta-1 signaling by de-ubiquitinating and stabilizing Smad2/Smad3 in pulmonary fibrosis (2016), Sci. Rep., 6, 33116 .